A mathematical model

Component Environment
  values: R = 8314.47 millijoule per mole kelvin, T = 310 kelvin, F = 96485.3 coulomb per mole, K_o = 5.4 millimolar, Ca_o = 2 millimolar, Na_o = 140 millimolar
Component cell
  values: V = -86.45 millivolt, Cm = 0.115 nanoF, Vol_c = 0.016404 nanolitre, stim_Period = 1000 millisecond
  i_Stim = {-12 if time - floor(time / stim_Period) * stim_Period >= 100 and time - floor(time / stim_Period) * stim_Period <= 103; otherwise 0}
  i_tot = i_K1 + i_to + i_Kr + i_Ks + i_CaL + i_NaK + i_Na + i_b_Na + i_NaCa + i_b_Ca + i_p_K + i_p_Ca + i_Stim
  d(V)/dtime = -i_tot
Component reversal_potentials
  values: P_kna = 0.03
  E_Na = R * T / F * ln(Na_o / Na_i)
  E_K = R * T / F * ln(K_o / K_i)
  E_Ks = R * T / F * ln((K_o + P_kna * Na_o) / (K_i + P_kna * Na_i))
  E_Ca = 0.5 * R * T / F * ln(Ca_o / Ca_i)
Component IK1
  values: g_K1_0 = 0.6821 microS per nanoF
  i_K1 = g_K1_0 * (T / 35 - 55 / 7) * sqrt(K_o / 5.4) * xK1_inf * (V - E_K)
Component iK1_rectification
  values: Mg_Buf = 0.0356 millimolar, SPM = 0.0014613 millimolar, fac = 1.0648, phi = 0.8838
  KiMg = 2.8 * exp((-(V - fac * E_K)) / 180)
  KbMg = 0.45 * exp((-(V - fac * E_K)) / 20)
  Kd1SPM = 0.0007 * exp((-(V - fac * E_K + 8 * Mg_Buf)) / 4.8)
  Kd2SPM = 0.04 * exp((-(V - fac * E_K)) / 9.1)
  temp = 1 + Mg_Buf / KbMg
  rec1 = temp * temp / (SPM / Kd1SPM + Mg_Buf / KiMg + temp * temp * temp)
  rec2 = 1 / (1 + SPM / Kd2SPM)
  xK1_inf = phi * rec1 + (1 - phi) * rec2
Component IKr
  values: g_Kr_0 = 0.024 microS per nanoF
  i_Kr = g_Kr_0 * (T / 35 - 55 / 7) * sqrt(K_o / 5.4) * Or4 * (V - E_K)
Component iKr_Markov
  values: Cr1 = 0.9786, Cr2 = 0.0031, Cr3 = 0.0029, Or4 = 0.014, Ir5 = 0.0014, T_Base = 310 kelvin
  alpha_xr1 = 1 * T / T_Base * exp(24.335 + T_Base / T * (0.0112 * V - 25.914))
  beta_xr1 = 1 * T / T_Base * exp(13.688 + T_Base / T * ((-0.0603) * V - 15.707))
  alpha_xr2 = 1 * T / T_Base * exp(22.746 + T_Base / T * (0 * V - 25.914))
  beta_xr2 = 1 * T / T_Base * exp(13.193 + T_Base / T * (0 * V - 15.707))
  alpha_xr3 = 1 * T / T_Base * exp(22.098 + T_Base / T * (0.0365 * V - 25.914))
  beta_xr3 = 1 * T / T_Base * exp(7.313 + T_Base / T * ((-0.0399) * V - 15.707))
  alpha_xr4 = 1 * T / T_Base * exp(30.016 + T_Base / T * (0.0223 * V - 30.888)) * (5.4 / K_o)^0.4
  beta_xr4 = 1 * T / T_Base * exp(30.061 + T_Base / T * ((-0.0312) * V - 33.243))
  d(Cr1)/dtime = beta_xr1 * Cr2 - alpha_xr1 * Cr1
  d(Cr2)/dtime = alpha_xr1 * Cr1 + beta_xr2 * Cr3 - (alpha_xr2 + beta_xr1) * Cr2
  d(Cr3)/dtime = alpha_xr2 * Cr2 + beta_xr3 * Or4 - (alpha_xr3 + beta_xr2) * Cr3
  d(Or4)/dtime = alpha_xr3 * Cr3 + beta_xr4 * Ir5 - (alpha_xr4 + beta_xr3) * Or4 - OtoB + BtoO
  d(Ir5)/dtime = alpha_xr4 * Or4 - beta_xr4 * Ir5
Component iKr_Markov_Sotalol_block
  values: Sotalol_mM = 0 millimolar, BCr1 = 0, BCr2 = 0, BCr3 = 0, BOr4 = 0, BIr5 = 0, kBinding = 0.005 per millimolar per millisecond, kDiss = 0.00125 per millisecond
  OtoB = O * Sotalol_mM * kBinding
  BtoO = BOr4 * kDiss
  d(BCr1)/dtime = beta_xr1 * BCr2 - alpha_xr1 * BCr1
  d(BCr2)/dtime = alpha_xr1 * BCr1 + beta_xr2 * BCr3 - (alpha_xr2 + beta_xr1) * BCr2
  d(BCr3)/dtime = alpha_xr2 * BCr2 + beta_xr3 * BOr4 - (alpha_xr3 + beta_xr2) * BCr3
  d(BOr4)/dtime = alpha_xr3 * BCr3 + beta_xr4 * BIr5 - (alpha_xr4 + beta_xr3) * BOr4 + OtoB - BtoO
  d(BIr5)/dtime = alpha_xr4 * BOr4 - beta_xr4 * BIr5
Component IKs
  values: g_Ks = 0.0392 microS per nanoF
  i_Ks = g_Ks * Xs^2 * (V - E_Ks)
Component iKs_Xs_gate
  values: Xs = 0.00303
  xs_inf = 1 / (1 + exp((-5 - V) / 14))
  alpha_xs = 1400 / sqrt(1 + exp((5 - V) / 6))
  beta_xs = 1 / (1 + exp((V - 35) / 15))
  tau_xs = 1 * alpha_xs * beta_xs + 80
  d(Xs)/dtime = (xs_inf - Xs) / tau_xs
Component Ito
  values: g_to = 0.2 microS per nanoF
  i_to = g_to * r * s * (V - E_K)
Component ito_s_gate
  values: s = 1
  s_inf = 1 / (1 + exp((V + 20) / 5))
  tau_s = 85 * exp((-(V + 45)^2) / 320) + 5 / (1 + exp((V - 20) / 5)) + 3
  d(s)/dtime = (s_inf - s) / tau_s
Component ito_r_gate
  values: r = 2.11e-08
  r_inf = 1 / (1 + exp((20 - V) / 6))
  tau_r = 9.5 * exp((-(V + 40)^2) / 1800) + 0.8
  d(r)/dtime = (r_inf - r) / tau_r
Component INa
  values: g_Na = 11 microS per nanoF, shift_INa_inact = 0 millivolt
  i_Na = g_Na * m^3 * h * j * (V - E_Na)
Component iNa_m_gate
  values: m = 0.00132
  m_inf = 1 / (1 + exp((-56.86 - V) / 9.03))^2
  alpha_m = 1 / (1 + exp((-60 - V) / 5))
  beta_m = 0.1 / (1 + exp((V + 35) / 5)) + 0.1 / (1 + exp((V - 50) / 200))
  tau_m = 1 * alpha_m * beta_m
  d(m)/dtime = (m_inf - m) / tau_m
Component iNa_h_gate
  values: h = 0.7768
  h_inf = 1 / (1 + exp((V + 71.55 - shift_INa_inact) / 7.43))^2
  alpha_h = {0.057 * exp((-(V + 80 - shift_INa_inact)) / 6.8) if V < -40 + shift_INa_inact; otherwise 0}
  beta_h = {2.7 * exp(0.079 * (V - shift_INa_inact)) + 310000 * exp(0.3485 * (V - shift_INa_inact)) if V < -40 + shift_INa_inact; otherwise 0.77 / (0.13 * (1 + exp((V + 10.66 - shift_INa_inact) / (-11.1))))}
  tau_h = 1 / (alpha_h + beta_h)
  d(h)/dtime = (h_inf - h) / tau_h
Component iNa_j_gate
  values: j = 0.7766
  j_inf = 1 / (1 + exp((V + 71.55 - shift_INa_inact) / 7.43))^2
  alpha_j = {((-25428) * exp(0.2444 * (V - shift_INa_inact)) - 6.948e-06 * exp((-0.04391) * (V - shift_INa_inact))) * (V + 37.78) / 1 / (1 + exp(0.311 * (V + 79.23 - shift_INa_inact))) if V < -40 + shift_INa_inact; otherwise 0}
  beta_j = {0.02424 * exp((-0.01052) * (V - shift_INa_inact)) / (1 + exp((-0.1378) * (V + 40.14 - shift_INa_inact))) if V < -40 + shift_INa_inact; otherwise 0.6 * exp(0.057 * (V - shift_INa_inact)) / (1 + exp((-0.1) * (V + 32 - shift_INa_inact)))}
  tau_j = 1 / (alpha_j + beta_j)
  d(j)/dtime = (j_inf - j) / tau_j
Component INab
  values: g_bna = 0.00029 microS per nanoF
  i_b_Na = g_bna * (V - E_Na)
Component ICaL
  values: g_CaL = 2e-05 litre per farad millisecond, z = 2
  i_CaL = g_CaL * d * f * f2 * fCass * z^2 * (V - 15) * F^2 / (R * T) * (0.25 * Ca_ss * exp(2 * (V - 15) * F / (R * T)) - Ca_o) / (exp(2 * (V - 15) * F / (R * T)) - 1)
Component iCaL_d_gate
  values: d = 5.06e-06, d_inf_shift = 5 millivolt
  d_inf = 1 / (1 + exp((d_inf_shift - V) / 7.5))
  alpha_d = 1.4 / (1 + exp((-35 - V) / 13)) + 0.25
  beta_d = 1.4 / (1 + exp((V + 5) / 5))
  gamma_d = 1 / (1 + exp((50 - V) / 20))
  tau_d = 1 * alpha_d * beta_d + gamma_d
  d(d)/dtime = (d_inf - d) / tau_d
Component iCaL_f_gate
  values: f = 0.9999
  f_inf = 1 / (1 + exp((V + 20) / 7))
  tau_f = (1102.5 * exp((-(V + 27)^2) / 225) + 200 / (1 + exp((13 - V) / 10)) + 180 / (1 + exp((V + 30) / 10)) + 20) / 4
  d(f)/dtime = (f_inf - f) / tau_f
Component iCaL_f2_gate
  values: f2 = 0.9995
  f2_inf = 0.75 / (1 + exp((V + 35) / 7)) + 0.25
  tau_f2 = (562 * exp((-(V + 27)^2) / 240) + 31 / (1 + exp((25 - V) / 10)) + 80 / (1 + exp((V + 30) / 10))) / 2
  d(f2)/dtime = (f2_inf - f2) / tau_f2
Component iCaL_fCass_gate
  values: fCass = 1
  fCass_inf = 0.4 / (1 + (Ca_ss / 0.05)^2) + 0.6
  tau_fCass = 80 / (1 + (Ca_ss / 0.05)^2) + 2
  d(fCass)/dtime = (fCass_inf - fCass) / tau_fCass
Component ICab
  values: g_bca = 0.0004736 microS per nanoF
  i_b_Ca = g_bca * (V - E_Ca)
Component IpCa
  values: g_pCa = 0.0619 nanoA per nanoF, K_pCa = 0.0005 millimolar
  i_p_Ca = g_pCa * Ca_i / (Ca_i + K_pCa)
Component IpK
  values: g_pK = 0.00973 microS per nanoF
  i_p_K = g_pK * (V - E_K) / (1 + exp((25 - V) / 5.98))
Component INaK
  values: P_NaK = 1.297 nanoA per nanoF, K_mk = 1 millimolar, K_mNa = 40 millimolar
  i_NaK = P_NaK * K_o / (K_o + K_mk) * Na_i / (Na_i + K_mNa) / (1 + 0.1245 * exp((-0.1) * V * F / (R * T)) + 0.0353 * exp((-V) * F / (R * T)))
Component INaCa
  values: K_NaCa = 200 nanoA per nanoF, K_sat = 0.1, alpha = 2.5, gamma = 0.35, Km_Ca = 1.38 millimolar, Km_Nai = 87.5 millimolar
  i_NaCa = K_NaCa * (exp(gamma * V * F / (R * T)) * Na_i^3 * Ca_o - exp((gamma - 1) * V * F / (R * T)) * Na_o^3 * Ca_i * alpha) / ((Km_Nai^3 + Na_o^3) * (Km_Ca + Ca_o) * (1 + K_sat * exp((gamma - 1) * V * F / (R * T))))
Component Ca
  values: Ca_i = 0.0001092 millimolar, Ca_SR = 2.7656 millimolar, Ca_ss = 0.0001893 millimolar, V_sr = 0.001094 nanolitre, V_ss = 5.468e-05 nanolitre
  d(Ca_i)/dtime = Ca_i_bufc * ((i_leak - i_up) * V_sr / Vol_c + i_xfer - (i_b_Ca + i_p_Ca - 2 * i_NaCa) * Cm / (2 * Vol_c * F))
  d(Ca_SR)/dtime = Ca_sr_bufsr * (i_up - (i_rel + i_leak))
  d(Ca_ss)/dtime = Ca_ss_bufss * ((-i_CaL) * Cm / (2 * V_ss * F) + i_rel * V_sr / V_ss - i_xfer * Vol_c / V_ss)
Component Ileak_Iup_Ixfer
  values: Vol_xfer = 0.0038 per millisecond, K_up = 0.00025 millimolar, Vol_leak = 0.00036 per millisecond, Vmax_up = 0.006375 millimolar per millisecond
  i_up = Vmax_up / (1 + K_up^2 / Ca_i^2)
  i_leak = Vol_leak * (Ca_SR - Ca_i)
  i_xfer = Vol_xfer * (Ca_ss - Ca_i)
Component Irel
  values: R_prime = 0.9864, k1_prime = 0.15 per millimolar2 per millisecond, k2_prime = 0.045 per millimolar per millisecond, EC = 1.5 millimolar, max_sr = 2.5, min_sr = 1, k3 = 0.06 per millisecond, k4 = 0.005 per millisecond, Vol_rel = 0.306 per millisecond
  kcasr = max_sr - (max_sr - min_sr) / (1 + (EC / Ca_SR)^2)
  k1 = k1_prime / kcasr
  k2 = k2_prime * kcasr
  O = k1 * Ca_ss^2 * R_prime / (k3 + k1 * Ca_ss^2)
  i_rel = Vol_rel * O * (Ca_SR - Ca_ss)
  d(R_prime)/dtime = (-k2) * Ca_ss * R_prime + k4 * (1 - R_prime)
Component Ca_buffer
  values: Buf_c = 0.2 millimolar, K_buf_c = 0.001 millimolar, Buf_sr = 10 millimolar, K_buf_sr = 0.3 millimolar, Buf_ss = 0.4 millimolar, K_buf_ss = 0.00025 millimolar
  Ca_i_bufc = 1 / (1 + Buf_c * K_buf_c / (Ca_i + K_buf_c)^2)
  Ca_sr_bufsr = 1 / (1 + Buf_sr * K_buf_sr / (Ca_SR + K_buf_sr)^2)
  Ca_ss_bufss = 1 / (1 + Buf_ss * K_buf_ss / (Ca_ss + K_buf_ss)^2)
Component Na
  values: Na_i = 7.94017 millimolar
  d(Na_i)/dtime = (-(i_Na + i_b_Na + 3 * i_NaK + 3 * i_NaCa)) * Cm / (Vol_c * F)
Component K
  values: K_i = 141.017 millimolar
  d(K_i)/dtime = (-(i_K1 + i_to + i_Kr + i_Ks + i_p_K + i_Stim - 2 * i_NaK)) / (Vol_c * F) * Cm

This is Contributions of HERG K+ current to repolarization of the human ventricular action potential (CellML model, repository ModelEngineering/ExplorerSB).

Publication: PMID 17919688

This model is known to run in OpenCell and COR to reproduce the published results. Units have been checked. COR reports they are balanced and consistent while OpenCell is reporting some inconsistencies. OpenCell is currently having unit "issues" and we believe the units are correct in this CellML model.
ABSTRACT: Action potential repolarization in the mammalian heart is governed by interactions of a number of time- and voltage-dependent channel-mediated currents, as well as contributions from the Na+/Ca2+ exchanger and the Na+/K+ pump. Recent work has shown that one of the K+ currents (HERG) which contributes to repolarization in mammalian ventricle is a locus at which a number of point mutations can have significant functional consequences. In addition, the remarkable sensitivity of this K+ channel isoform to inhibition by a variety of pharmacological agents and clinical drugs has resulted in HERG being a major focus for Safety Pharmacology requirements. For these reasons we and others have attempted to define the functional role for HERG-mediated K+ currents in repolarization of the action potential in the human ventricle. Here, we describe and evaluate changes in the formulations for two K+ currents, IK1 and HERG (or IK,r), within the framework of ten Tusscher model of the human ventricular action potential. In this computational study, new mathematical formulations for the two nonlinear K+ conductances, IK1 and HERG, have been developed based upon experimental data obtained from electrophysiological studies of excised human ventricular tissue and/or myocytes. The resulting mathematical model provides much improved simulations of the relative sizes and time courses of the K+ currents which modulate repolarization. Our new formulation represents an important first step in defining the mechanism(s) of repolarization of the membrane action potential in the human ventricle. Our overall goal is to understand the genesis of the T-wave of the human electrocardiogram.
The complete original paper reference is cited below:
Contributions of HERG K+ current to repolarization of the human ventricular action potential, Martin Fink, Denis Noble, Laszlo Virag, Andras Varro, and Wayne R. Giles, 2008, Progress in Biophysics and Molecular Biology 96, (1-3), 357-376. PubMed ID: 17919688